Class: enzyme

Ligands:
AZD5904 (inhibitor, inhibition; pIC50 6.7; human; PMID 21880720)
PF-06282999 (inhibitor, inhibition, selective; pKi 6.5; human; PMID 26509551)
aminopyridine 2 (inhibitor, inhibition; pIC50 6.8; human; PMID 30076263)
compound 28 [PMID: 28671460] (inhibitor, inhibition; pIC50 7.4; human; PMID 28671460)
mitiperstat (inhibitor, inhibition; pIC50 9.1; human; PMID 30618054)
mitiperstat (inhibitor, irreversible inhibition; pIC50 8.8; human; PMID 36005476)
verdiperstat (inhibitor, inhibition; pIC50 6.2; human)

Target: myeloperoxidase
Family: Oxidoreductases
Genes: human MPO; mouse Mpo; rat Mpo